Bezafibrate (JP19/USAN/INN)
KEGG drug D01366
Also called: Bezatol SR (TN)

Properties:
  Formula: C19H20ClNO4
  Exact mass: 361.1081
  Mol weight: 361.82

Efficacy:
  Antihyperlipidemic, Triglyceride synthesis inhibitor, Peroxisome proliferator-activated receptor (PPAR) alpha agonist

Targets:
  NR1C1 (PPARA)

Pathways of the targets:
  PPAR signaling pathway (hsa03320)
  Adipocytokine signaling pathway (hsa04920)

Class:
  Hypolipidemic agent
  DG01946  Hypolipidemic agent
  DG01733  PPAR alpha agonist
  DG01547  Fibrate

Classification:
  Anatomical Therapeutic Chemical (ATC) classification > C CARDIOVASCULAR SYSTEM > C10 LIPID MODIFYING AGENTS > C10A LIPID MODIFYING AGENTS, PLAIN > C10AB Fibrates > C10AB02 Bezafibrate
  Therapeutic category of drugs in Japan > 2  Agents affecting individual organs > 21  Cardiovascular agents > 218  Hyperlipidemia agents > 2183  Clofibrates
  Drug groups > Hypolipidemic agent > DG01946  Hypolipidemic agent > DG01733  PPAR alpha agonist > DG01547  Fibrate
  Drug classes > Cardiovascular agent > DG01946  Hypolipidemic agent
  Target-based classification of drugs > Nuclear receptors > Thyroid hormone like receptors > Peroxisome proliferator-activated receptor (PPAR) > NR1C1 (PPARA)
  Drugs listed in the Japanese Pharmacopoeia > Chemicals

Comment:
  Clofibrate derivative
  Therapeutic category: 2183
  ATC code: C10AB02
  Product: D01366<JP>

Cross-references:
  CAS: 41859-67-0
  PubChem: 7848429
  ChEBI: 47612
  PDB-CCD: PEM[PDBj]
  LigandBox: D01366
  J-GLOBAL: J16.626J
